A compound

Properties:
* Formula: C10H13ClN2S
* Exact mass: 228.0488
* Mol weight: 228.7416

Classification:
* Pesticides > Obsolete pesticides > Insecticides > Acaricides

Name of this compound: Chloromethiuron
KEGG compound C19026

Cross-references:
* CAS: 28217-97-2
* PubChem: 124489698
* ChEBI: 82157
